3-methyl fatty acyl-CoA
=======================

SwissLipids class SLM:000597607.
Parent class: branched chain fatty acyl-CoA
Formula: C25H37N7O17P3SR
SMILES: CC([*])CC(=O)SCCNC(=O)CCNC(=O)[C@H](O)C(C)(C)COP([O-])(=O)OP([O-])(=O)OC[C@H]1O[C@H]([C@H](O)[C@@H]1OP([O-])([O-])=O)n1cnc2c(N)ncnc12
ChEBI: CHEBI:83968
Lipid structures in the class: 5